MNXR202522: reaction in the MetaNetX namespace

Reaction: NADH (MNXM10) + 1-hydroxypentan-2-one (MNXM115936) + H(+) (MNXM1) + NH4(+) (MNXM729302) = 2-aminopentan-1-ol (MNXM1379549) + NAD(+) (MNXM8) + H2O (WATER)
Mass and charge balanced.

The same reaction in each source database:
- Rhea 76803: 2-aminopentan-1-ol + NAD(+) + H2O = 1-hydroxypentan-2-one + NH4(+) + NADH + H(+)
